A KEGG ortholog group

Functional classification
* KEGG Orthology (KO) > Brite Hierarchies > Viral protein families > Viral proteins
* Viral proteins > dsDNA viruses > Other herpesvirus

The ortholog described above: Herpesvirus interleukin 17
KEGG ortholog K22623
Symbol: vIL17

References
* Yao Z et al. Herpesvirus Saimiri encodes a new cytokine, IL-17, which binds to a novel cytokine receptor. Immunity 3:811-21 (1995) PMID:8777726
